Fatty acid biosynthesis in Chloroflexus aurantiacus (strain ATCC 29364 / DSM 637 / Y-400-fl)

Class: Lipid metabolism

Member: Acyl carrier protein, gene acpP (Chy400_3680), UniProt B9LDT1
  Location: Cytoplasm
  Function: Carrier of the growing fatty acid chain in fatty acid biosynthesis.
  Evidence for the pathway: by sequence model
